Candidate Homo sapiens genes, from OCR of the figure and alias matching: CD47, GAS6, PROS1, CD36, CD163, CD33, TREM2, TAM, TYROBP, SIRPA

Caption: a. A summary of key phagocytic receptor systems implicated in removal of apoptotic cells and debris. Distinct molecules are increased on the surface of apoptotic debris and are identified by phagocytic receptors, including TREM2, TAM receptors (Tyro3, Axl, MerTK), and integrins (e.g., αvβ2, aka CR3). “Don’t eat-me” signals, such as CD47, inhibit uptake by phagocytes. Scavenger receptors clear debris, pathogens, and damage-associated molecules. CD33 is a Siglec family member that binds sialic acids and limits phagocytosis. b. Key receptors that directly bind and regulate removal of Aβ plaques. TREM2 and αvβ2 facilitate Aβ engulfment. In contrast, CD33 interferes with Aβ uptake via binding sialic acid residues within the plaques and likely by inhibiting the TREM2 pathway. iC3b: protein fragment in the complement system, oxLDL: oxidized low-density lipoprotein, DAMPs: damage-associated molecular patterns; Siglec: sialic-acid binding immunoglobulin-like lectin; CR3: complement receptor 3; TAM: Tyro3, Axl, Mer receptor family. Figure created in part with BioRender.com
Paper: Phagocytosis and neuroinflammation: orchestrating CNS homeostasis, repair, and the resolution of inflammation. Andrew D. Gaudet, et al. Trends Neurosci. 2026 Mar;49(3). PMC12959354, F2
Pathway figure: Phagocytic receptor systems implicated in removal of apoptotic debris and AmyloidB plaques in the CNS
